Cerebellar Hemiataxia
Organism: Homo sapiens
Source: DisGeNet, disease

Members (3):
RPL27A, SCN8A, SNX14